Relations of Homo sapiens DTX3 in Comparative Toxicogenomics Database, through Pathway Commons
Pathway Commons computed the links between genes from records about chemicals. Many just mean that two genes share a chemical or a treatment in the cited papers.

DTX3 has its expression controlled by NOG [PMID 27188386].
DTX3 is affected by 17beta-estradiol [PMID 31614463]; 2,3,7,8-tetrachlorodibenzodioxine [PMID 21296121]; CGP 52608 [PMID 28238834]; Glyphosate [PMID 31295307]; N(alpha)-methyl-L-tryptophan [PMID 31054353]; acrolein [PMID 32845096]; aflatoxin B1 [PMID 27153756]; benzo[a]pyrene [PMID 27901495]; bis(2-ethylhexyl) phthalate [PMID 31163220]; dorsomorphin [PMID 27188386]; doxorubicin [PMID 29803840]; enzalutamide [PMID 30940724]; gold molecular entity [PMID 34973136]; hydrogen peroxide [PMID 20044591]; nickel atom [PMID 25583101]; nickel sulfate [PMID 22714537]; ozone [PMID 32845096]; sodium arsenite [PMID 34032870]; sunitinib [PMID 31533062]; temozolomide [PMID 31758290]; valproic acid [PMID 23179753, 26272509, 27188386, 28001369]; zinc sulfate [PMID 16330358]; zoledronic acid [PMID 20977926].
DTX3 is in a complex with RORA.